Organism: Paenibacillus barcinonensis

Sub-pathway: 2-dehydro-3-deoxy-D-gluconate from pectin
Step 2 of 5: Pectate lyase A, gene pelA, UniProt Q9X6Z2, EC 4.2.2.2, 4.2.2.10
  Eliminative cleavage of (1->4)-alpha-D-galacturonan to give oligosaccharides with 4-deoxy-alpha-D-galact-4-enuronosyl groups at their non-reducing ends.
  Eliminative cleavage of (1->4)-alpha-D-galacturonan methyl ester to give oligosaccharides with 4-deoxy-6-O-methyl-alpha-D-galact-4-enuronosyl groups at their non-reducing ends.
  Cofactors: Ca(2+)
  Regulation: Strongly inhibited by Ba(2+). To a lesser extent, is also inhibited by Sn(2+), Mg(2+) and Ag(+). Inhibited by EDTA in vitro.
  Location: Secreted
  Function: Catalyzes the depolymerization of both polygalacturonate and pectins of methyl esterification degree from 22 to 89%, with an endo mode of action. In contrast to the majority of pectate lyases, displays high activity on highly methylated pectins. Is not able to cleave trigalacturonate. Does not degrade xylans and carboxymethylcellulose (CMC).

Pathway: pectin degradation (glycan metabolism) in Paenibacillus barcinonensis.
